MAFG
Type: protein
Organism: Homo sapiens
Identifier: O15525
Protein name: Transcription factor MafG

Curated causal relations that act on it:
- MAPK3 (Mitogen-activated protein kinase 3) up-regulates the quantity of MAFG by phosphorylation at Ser124 (FARTVARsPVAPARG).
  Evidence (PMID 25219500; Homo sapiens): By contrast, MAFG-S124A was not phosphorylated, indicating that ERK1 phosphorylates MAFG at S124. Notably, cotransfection of ERK1 increased total levels of wild-type MAFG and MAFG-T3A but not MAFG-S124A, indicating that phosphorylation increased MAFG stability.
- HOXD12 (Homeobox protein Hox-D12) down-regulates the activity of MAFG by binding.
  Evidence (PMID 11036080; in vitro): Hoxd12 and MHox, that interact with v-/c-Maf, using the phage display method. The Hox proteins also could associate with the other Maf protein family members, MafB, MafK, MafF, and MafG, but not with Jun and Fos. The Hox proteins negatively regulated the DNA binding, transactivation and cell-transforming abilities of Maf.
- PRRX1 (Paired mesoderm homeobox protein 1) down-regulates the activity of MAFG by binding.
  Evidence (PMID 11036080; in vitro): Hoxd12 and MHox, that interact with v-/c-Maf, using the phage display method. The Hox proteins also could associate with the other Maf protein family members, MafB, MafK, MafF, and MafG, but not with Jun and Fos. The Hox proteins negatively regulated the DNA binding, transactivation and cell-transforming abilities of Maf.